ECO1 (SGD:S000001923)
GO-CAM causal activity model. Organism: Saccharomyces cerevisiae S288C.

Annotated activities:
- ECO1 has acetyltransferase activity [direct assay: PMID 18614053]
- ECO1 acts in internal peptidyl-lysine acetylation [direct assay: PMID 18614053]
- ECO1 acts in telomere organization [mutant phenotype: PMID 19948494]
- ECO1 acts in DNA repair [direct assay: PMID 11448778]
- ECO1 acts in DNA replication [mutant phenotype: PMID 9990856]
- ECO1 acts in mitotic chromosome condensation [mutant phenotype: PMID 19948494]
- ECO1 acts in tRNA gene clustering [mutant phenotype: PMID 19948494]
- ECO1 acts in establishment of mitotic sister chromatid cohesion [mutant phenotype: PMID 9990855]
- ECO1 acts in double-strand break repair [mutant phenotype: PMID 11448778]
- ECO1 acts in chromatin looping [mutant phenotype: PMID 32032532]
- ECO1 acts in chromosome organization [mutant phenotype: PMID 19948494]
- ECO1 has zinc ion binding [automatically integrated combinatorial: PMID 30358795]
Other statements:
- ECO1 (located in cytoplasm) [high throughput direct assay: PMID 22842922]
- ECO1 (located in nuclear replication fork) [direct assay: PMID 16962805]
- ECO1 (located in nucleus) [high throughput direct assay: PMID 22842922]